Model depicting the Cdc42-mediated regulation of EGF receptor interactions with c-Cbl
The Experiences of a Biochemist in the Evolving World of G protein-dependent Signaling. Richard A. Cerione. Cell Signal. ;41:2-8. PMC5557697, F3

Model depicting the Cdc42-mediated regulation of EGF receptor interactions with c-Cbl. EGF receptor activation stimulates GDP-GTP exchange on both Ras and Cdc42, resulting in the formation of Cdc42•GTP-Cool-Cbl complexes and signaling through the Ras-ERK pathway. When the Cdc42-Cool-Cbl complex disassembles, Cbl can then bind to the EGF receptor and is phosphorylated, thus enabling Cbl to function as an ubiquitin E3 ligase that catalyzes receptor ubiquitination and degradation.

Automatic matches of the figure's words to Homo sapiens gene names (unchecked): EGF, EGFR, CBL, CDC42
